Putrescine degradation in Salmonella schwarzengrund (strain CVM19633)

Class: Amine and polyamine degradation

Sub-pathway: 4-aminobutanal from putrescine (transaminase route)
Step 1 of 1: Putrescine aminotransferase, gene patA (SeSA_A3409), UniProt B4TVV2, EC 2.6.1.82, 2.6.1.29
  an alkane-alpha,omega-diamine + 2-oxoglutarate => an omega-aminoaldehyde + L-glutamate [RHEA:18217]
  putrescine + 2-oxoglutarate => 1-pyrroline + L-glutamate + H2O [RHEA:12268]
  cadaverine + 2-oxoglutarate => 5-aminopentanal + L-glutamate [RHEA:61624]
  Cofactors: pyridoxal 5'-phosphate
  Evidence for the pathway: by sequence model
